Organism: Rattus norvegicus
Source: CORUM 5.0

Subunits:
Kcna1
Kcna5

Complex: Kcna1-Kcna5 complex